Type: peptide

Targets:
- RXFP3 [RXFP3] (agonist; pEC50 8.2; human)
- RXFP3 [RXFP3] (agonist; pKi 6.8; human; PMID 37439676)

Ligand: H3B10-27(13/17αF)